Kinetic measurements of one enzymatic reaction
Escherichia coli: enzyme, panE (P0A9J4). Source: Crystal structure of Escherichia coli ketopantoate reductase in a ternary complex with NADP+ and pantoate bound: substrate recognition, conformational change, and cooperativity (PMID 17229734).
  forward direction; concentration((R)-Pantoate) 0 to 0.008 M, concentration(Enzyme) 5e-05 M, Kd((R)-Pantoate) 0.00016 ± 1e-05 M, concentration(KPR-NADP+ complex) 0.0007 M

Reaction: (R)-Pantoate + KPR-NADP+ complex <-> KPR-NADP+-(R)-Pantoate complex (SABIO-RK)